Compound: (S)-Methylmalonate semialdehyde
KEGG compound C06002

Properties:
  Formula: C4H6O3
  Exact mass: 102.0317
  Mol weight: 102.09

Reactions:
  (S)-Methylmalonate semialdehyde + CoA + NAD+ <=> Propanoyl-CoA + CO2 + NADH + H+ (R00935, EC 1.2.1.27)
  (S)-Methylmalonate semialdehyde + CoA + NAD+ <=> (R)-Methylmalonyl-CoA + NADH + H+ (R03381, EC 1.2.1.-)
  (S)-Methylmalonate semialdehyde + NAD+ + H2O <=> Methylmalonate + NADH + H+ (R03869, EC 1.2.1.3)
  Methylmalonate + Hydrogen peroxide <=> (S)-Methylmalonate semialdehyde + Oxygen + H2O (R03871, EC 1.2.3.1)
  Methylmalonate <=> (S)-Methylmalonate semialdehyde (R03872)
  L-Alanine + (S)-Methylmalonate semialdehyde <=> Pyruvate + L-3-Aminoisobutanoate (R04187, EC 2.6.1.18)
  L-3-Aminoisobutanoate + 2-Oxoglutarate <=> (S)-Methylmalonate semialdehyde + L-Glutamate (R04188, EC 2.6.1.22)
  (S)-3-Hydroxyisobutyrate + NAD+ <=> (S)-Methylmalonate semialdehyde + NADH + H+ (R05066, EC 1.1.1.31, 1.1.1.35)
  cis,cis-2,4-Dihydroxy-5-methyl-6-oxo-2,4-hexadienoate + H2O <=> (S)-Methylmalonate semialdehyde + Pyruvate (R09238, EC 3.7.1.-)
  (S)-Methylmalonate semialdehyde <=> (R)-Methylmalonate semialdehyde (R11028)

Pathways:
  Valine, leucine and isoleucine degradation (map00280)
  Nitrotoluene degradation (map00633)
  Propanoate metabolism (map00640)
  Metabolic pathways (map01100)
  Microbial metabolism in diverse environments (map01120)

Classification:
  Lipids > FA  Fatty acyls > FA01 Fatty Acids and Conjugates > FA0106 Oxo fatty acids

Comment:
  Methylmalonate semialdehyde (non-enzymatic racemization, see)

Cross-references:
  PubChem: 8276
  LIPIDMAPS: LMFA01060190
  NIKKAJI: J2.359.609A
